# NLGN1(+SSA+SSB) - NRXN1-beta(-SS4) complex
Organism: Homo sapiens
Complex Portal accession: CPX-4101
Also called: Neuroligin-Neurexin complex; Neuroligin-1 - Neurexin-1-beta complex; neurexin/neuroligin complex; Neurexin-Neuroligin complex; NLGN1-NRXN1beta complex
Assembly: Heterotetramer

A cell adhesion complex that forms at synaptic clefts and mediates trans-synaptic signaling. Composed by binding of the extracellular domains of two presynaptic neurexin proteins and two postsynaptic neuroligin proteins. Expression of both subunits is regulated by neuronal activity. Required for synaptic differentiation, maturation and maintenance, dendritic spine remodelling and axon arborisation. Possibly required for synapse formation. Mediates bidirectional synaptic signalling and coupling of presynaptic, Ca2+-dependent synaptic vesicle exocytosis (= neurotransmitter release) with postsynaptic neurotransmitter receptor recruitment. Acts as a molecular switch between excitatory and inhibitory synapses: this complex acts primarily, but not exclusively, on glutamatergic, excitatory synapses that mainly release neurotransmitters glutamate and aspartate. Mainly found in synaptic clefts of the central nervous system but also at neuromuscular junctions. Mutations in the neuroligin dimer interface as well as allosteric affects of mutation in both subunits affect spacial and fear-associated memory and result in autism-related disorders, mental retardation disorders and schizophrenia.

Properties: Heterotetramer composed of 2 neuroligin and 2 neurexin subunits. Each neurexin monomer binds to opposite sites of the central neuroligin dimer in a Ca2+-dependent manner. The effect of Ca2+ on the intermolecular binding is proposed to be allosteric as Ca2+ does not bind directly to neuroligin residues. The subunits bind to each other via the neuroligin ACHE domain and neurexin LNS domains (LNS6 of alpha-neurexins and sole LNS of beta-neurexins). In mammals, there are 3-5 neuroligin genes and 3 neurexin genes. Neuroligin 4 (= neuroligin X) and neuroligin Y have only been characterised in human, with little information available for neuroligin Y. Neuroligin 1 contains 2 splice sites (SSA & SSB), neuroligins 2 & 3 contain 1 splice site (SSA) and neuroligin 4/X probably contains no splice site. Each neurexin gene produces from independent promoters a longer alpha- and a shorter beta neurexin isoform. Alpha-neurexins contain 5 splice sites (SS1-SS5) and beta-neurexins contain 2 splice sites (SS4 & SS5) which leads to almost 4000 potential neurexin variants alone. The most common variants affecting binding and function are restricted to the presence or absence of neuroligin SSB (restricted to neuroligin 1) and neurexin SS4. These combinations are curated in this resource. N-glycosylation of neuroligin SSB (mainly on Asn300 [count based on NLGN1+SSA+SSB]) reduces binding to beta-neurexin SS4 and abolishes binding to alpha-neurexin SS4 as the intermolecular interfaces are proximal to these respective splice insertions.

Gene Ontology: calcium-dependent cell-cell adhesion via plasma membrane cell adhesion molecules (GO:0016339); protein complex involved in cell-cell adhesion (GO:0098635); glutamatergic synapse (GO:0098978); neuromuscular junction (GO:0031594); positive regulation of synaptic transmission, glutamatergic (GO:0051968); positive regulation of neuromuscular synaptic transmission (GO:1900075); neuron cell-cell adhesion (GO:0007158); neuron projection morphogenesis (GO:0048812)

Components:
- calcium(2+) (CHEBI:29108), 2 copies
- NRXN1 (Neurexin-1-beta, UniProt P58400-1), 2 copies
- NLGN1 (Neuroligin-1, UniProt Q8N2Q7), 2 copies

Disease: Schizophrenia [MONDO:0005090]: A severe emotional disorder of psychotic depth characterized by abnormalities in the perception or expression of reality. Characteristically marked by a retreat from reality with delusion formation, hallucinations, emotional disharmony, disorganized thinking, and regressive behaviour. Affects the cognitive and psychomotor functions.; Autism spectrum disorder [EFO:0003756]: Wide continuum of associated cognitive and neurobehavioral disorders, including, but not limited to, three core-defining features: impairments in socialisation, impairments in verbal and nonverbal communication, and restricted and repetitive patterns of behaviours.; Intellectual disability [HP:0001249]: Previously referred to as mental retardation, is characterized by subnormal intellectual functioning that occurs during the developmental period. It is defined by an IQ score below 70.
Evidence: biological system reconstruction evidence based on orthology evidence used in manual assertion (ECO:0005544)
References: PMID 18084303, PMID 18006501, PMID 29504935, PMID 18093522, PMID 20510934, PMID 24083347, PMID 20543817, PMID 16242404, PMID 17582332